Ligand: slt-1
Organism: Caenorhabditis elegans
Protein name: Slit homolog 1 protein

Receptors in cell-cell communication lists:
gpn-1: listed by Armingol 2022; Cell migration; secreted; Slit (dorsal nerve cord) to Glypican (co-receptor) Frizzled homolog; putative based on literature
plx-2 (Plexin-2): listed by Armingol 2022; Cell migration; secreted; Slit (dorsal nerve cord) to Plexin (semaphorin receptor); putative based on literature
sax-3 (Protein sax-3): listed by Armingol 2022; Cell migration; secreted; Slit (dorsal nerve cord) to ROBO; literature supported
unc-40 (Netrin receptor unc-40): listed by Armingol 2022; Cell migration; secreted; Slit (dorsal nerve cord) to Immunoglobulin; literature supported
unc-5 (Netrin receptor unc-5): listed by Armingol 2022; Cell migration; secreted; Slit (dorsal nerve cord) to Immunoglobulin; putative based on literature
vab-1 (Ephrin receptor 1): listed by Armingol 2022; Cell migration; secreted; Slit (dorsal nerve cord) Acts as a clue in this case (WormBook) to EphR; literature supported